Pathway figure: Sensing, signalling, and ABA‐dependent and non‐dependent transcriptional regulatory networks for drought stress in plants
Paper: An integrative multi‐omics analysis of histone modifications and DNA methylation reveals the epigenomic landscape in apple under drought stress. Shicong Wang, et al. Plant Biotechnol J. 2025 Oct;23(10). PMC12483960, F9

Caption: Sensing, signalling, and ABA‐dependent and non‐dependent transcriptional regulatory networks for drought stress in plants. Drought response pathways are referenced in reported reviews (Liu et al., 2023). (a) Epigenetic modification annotation of factors related to drought stress sensing and signalling in plants. The number of TFs is all the TFs differentially expressed throughout the drought, not just the TFs regulated by SnRKs. (b, c) ABA‐dependent and ABA‐independent regulatory networks annotated by epigenetic modifications. Star shapes represent histone acetylation modified DEGs, squares represent histone methylation modified DEGs, and triangles represent DNA methylation modified DEGs. Different colours represent different modification types
